EC 1.2.1 (BRENDA)
KEGG pathways: Arginine and proline metabolism; Biosynthesis of secondary metabolites; Geraniol degradation; Glycolysis / Gluconeogenesis; Inositol phosphate metabolism; Limonene and pinene degradation; Microbial metabolism in diverse environments; Naphthalene degradation; Pantothenate and CoA biosynthesis; Phenylpropanoid biosynthesis; Phosphonate and phosphinate metabolism; Polycyclic aromatic hydrocarbon degradation; Propanoate metabolism; Pyruvate metabolism; Retinol metabolism; Tryptophan metabolism; beta-Alanine metabolism
MetaCyc pathways: (8E,10E)-dodeca-8,10-dienol biosynthesis; (9Z)-tricosene biosynthesis; 2,4-xylenol degradation to protocatechuate; 2-aminoethylphosphonate degradation II; 4-toluenecarboxylate degradation; L-arabinose degradation III; L-arginine degradation XII; L-lysine degradation I; L-lysine degradation III; L-lysine degradation IV; L-lysine degradation X; L-lyxonate degradation; L-rhamnose degradation II; L-tryptophan degradation V (side chain pathway); L-tryptophan degradation XI (mammalian, via kynurenine); acrylate degradation I; alkane biosynthesis II; alkane oxidation; arabidopyrone biosynthesis; beta-alanine biosynthesis I; beta-alanine biosynthesis IV; bixin biosynthesis; bombykol biosynthesis; carbaryl degradation; cholesterol degradation to androstenedione III (anaerobic); cuticular wax biosynthesis; cutin biosynthesis; cytosolic NADPH production (yeast); ectoine degradation; ferulate and sinapate biosynthesis; naphthalene degradation (aerobic); neurosporaxanthin biosynthesis; nicotine degradation III (VPP pathway); phosalacine biosynthesis; phosphinothricin tripeptide biosynthesis; putrescine degradation I; putrescine degradation IV; putrescine degradation V; pyrethrin I biosynthesis; pyruvate fermentation to acetate VIII; pyruvate fermentation to hexanol (engineered); sitosterol degradation to androstenedione; suberin monomers biosynthesis; trans-4-hydroxy-L-proline degradation I; wax esters biosynthesis II
BRENDA pathways: L-lactaldehyde degradation; acetate fermentation; alanine metabolism; lysine metabolism